Olfr1052 (MGI:MGI:3030886)
Organism: Mus musculus
Type: Gene Ontology causal activity model

Annotated activities:
- Or5j3 acts causally upstream of or within G protein-coupled receptor signaling pathway [sequence orthology: PMID 14611657]
- Or5j3 acts causally upstream of or within sensory perception of smell [sequence orthology: PMID 14611657]
- Or5j3 has olfactory receptor activity [sequence orthology: PMID 14611657]
Other statements:
- Or5j3 (located in membrane) [sequence orthology: PMID 14611657]